Reaction: beta-D-fructose 6-phosphate = alpha-D-mannose 6-phosphate
Mass and charge balanced.
Compounds:
- beta-D-fructose 6-phosphate (MNXM1107898; chebi:57634), C6H11O9P, charge -2, SMILES O=P([O-])([O-])OC[C@H]1O[C@](O)(CO)[C@@H](O)[C@@H]1O
- alpha-D-mannose 6-phosphate (MNXM1364108; chebi:60332), C6H11O9P, charge -2, SMILES O=P([O-])([O-])OC[C@H]1O[C@H](O)[C@@H](O)[C@@H](O)[C@@H]1O

The same reaction in each source database:
- BiGG: D-Fructose 6-phosphate = D-Mannose 6-phosphate
- KEGG: D-Mannose 6-phosphate <=> D-Fructose 6-phosphate
- KEGG: D-Mannose 6-phosphate <=> beta-D-Fructose 6-phosphate
- MetaCyc: D-mannopyranose 6-phosphate <=> beta-D-fructofuranose 6-phosphate
- Rhea: D-mannose 6-phosphate = D-fructose 6-phosphate
- ModelSEED: D-mannose-6-phosphate = D-fructose-6-phosphate
- ModelSEED: D-mannose-6-phosphate = beta-D-Fructose 6-phosphate

Names: Mannose-6-phosphate isomerase; D-mannose-6-phosphate aldose-ketose-isomerase; D-Mannose-6-phosphate ketol-isomerase; R00772; mannose-6-phosphate isomerase; mannose-6-phosphateisomerase; D-mannose-6-phosphate ketol-isomerase; R01819; mannose phosphate isomerase; phosphohexoisomerase; phosphohexomutase; phosphomannoisomerase; phosphomannose isomerase; rxn669_m; rxn669_p; rxn446_v; rxn446_m
EC numbers: 5.3.1.8 (mannose-6-phosphate isomerase)
Source identifiers: BiGG MAN6PI, KEGG R00772, KEGG R01819, MetaCyc MANNPISOM-RXN, Rhea 12356, ModelSEED rxn00559, ModelSEED rxn15270, ModelSEED rxn32674, ModelSEED rxn32684, ModelSEED rxn33558, ModelSEED rxn33575
MetaNetX MNXR191977
